# (3S)-malyl-CoA thioesterase
EC 3.1.2.30
Class: Hydrolases > Acting on ester bonds > Thioester hydrolases
Systematic name: (S)-malyl-CoA hydrolase
Also called: mcl2 (gene name)

Reaction:
- (S)-malyl-CoA + H2O = (S)-malate + CoA

Reactions in KEGG:
- L-Malyl-CoA + H2O <=> (S)-Malate + CoA (R10612)

Substrates:
- (S)-malyl-CoA; H2O

Products:
- (S)-malate; CoA

Pathways:
- Glyoxylate and dicarboxylate metabolism (map00630)
- Metabolic pathways (map01100)
- Microbial metabolism in diverse environments (map01120)

Comment:
- Stimulated by Mg2+ or Mn2+. The enzyme has no activity with (2R,3S)-2-methylmalyl-CoA (cf. EC 4.1.3.24, malyl-CoA lyase) or other CoA esters.

Orthologs:
- (3S)-malyl-CoA thioesterase (mcl2, K14451)
- bifunctional (S)-malyl-CoA lyase/thioesterase (aceB, K19282)

History:
- EC 3.1.2.30 created 2014

References:
- Erb TJ et al. The apparent malate synthase activity of Rhodobacter sphaeroides is due to two paralogous enzymes, (3S)-Malyl-coenzyme A (CoA)/{beta}-methylmalyl-CoA lyase and (3S)- Malyl-CoA thioesterase. J Bacteriol 192:1249-58 (2010) PMID:20047909
